# Ehlers-Danlos syndrome cardiac valvular type
KEGG disease H02241
Category: Congenital malformation

Ehlers-Danlos syndrome cardiac valvular type (EDSCV) is a rare autosomal recessive form of EDS. In addition to the usual skin and joint involvement, patients appear to be at increased risk for cardiac valvular dysfunction. Mutations in the COL1A2 gene that encodes type I collagen can give rise to EDSCV.

Genes
* (EDSCV) COL1A2 (collagen type I alpha 2 chain)

Pathways
* Cytoskeleton in muscle cells (hsa04820)
* Integrin signaling (hsa04518)
* Focal adhesion (hsa04510)
* ECM-receptor interaction (hsa04512)
* Relaxin signaling pathway (hsa04926)

Networks
* Cytoskeleton in muscle cells (nt06539)
* Integrin signaling (nt06548)

Parent group
* Ehlers-Danlos syndrome

Classification
* Human diseases in ICD-11 classification > 20 Developmental anomalies > Multiple developmental anomalies or syndromes > LD28  Syndromes with connective tissue involvement as a major feature
* Pathway-based classification of diseases > Cellular processes > nt06548  Integrin signaling
* Pathway-based classification of diseases > Cellular processes > nt06539  Cytoskeleton in muscle cells

Cross-references
* ICD-11: LD28.1Y
* MeSH: C536200
* OMIM: 225320

References
* Schwarze U et al. Rare autosomal recessive cardiac valvular form of Ehlers-Danlos syndrome results from mutations in the COL1A2 gene that activate the nonsense-mediated RNA decay pathway. Am J Hum Genet 74:917-30 (2004) doi:10.1086/420794
